ELAVL1 (ELAV (embryonic lethal, abnormal vision, Drosophila)-like 1 (Hu antigen R))
Signalling relations curated in SPIKE. Organism: Homo sapiens.

- Upstream: CHEK2 activates (+) the regulation of SIRT1 by ELAVL1 by phosphorylation, acting on ELAVL1 [Abdelmohsen 2007, PMID 17317627]
- Upstream: PRKCD activates (+) ELAVL1 by phosphorylation [Doller 2008, PMID 18285462]
- Upstream: HDAC6 inhibits (-) the regulation of ERBB2 by ELAVL1 by transcription regulation, acting on ELAVL1 [Scott 2008, PMID 18644987]
- Upstream: NFkB activates (+) ELAVL1 by transcription regulation [Kang 2008, PMID 18824170]
- Upstream: CycB-Cdc2 inhibits (-) ELAVL1 by phosphorylation [Kim 2008, PMID 18593881]
- Upstream: MIRLET7A1 activates (+) the regulation of MYC by ELAVL1 by mrna stability, acting on ELAVL1 [Kim 2009, PMID 19574298]
- Downstream: ELAVL1 activates (+) SIRT1 by mrna stability [Abdelmohsen 2007, PMID 17317627]
- Downstream: ELAVL1 activates (+) FOS by mrna stability [Gorospe 2003, PMID 12963828] [Zhao 2008, PMID 18519672]
- Downstream: ELAVL1 activates (+) CDKN1A by mrna stability [Zhao 2008, PMID 18519672] [Lafarga 2009, PMID 19528229]
- Downstream: ELAVL1 activates (+) CCNA1 by mrna stability [Zhao 2008, PMID 18519672] [Gorospe 2003, PMID 12963828]
- Downstream: ELAVL1 activates (+) CCNB1 by mrna stability [Zhao 2008, PMID 18519672]
- Downstream: ELAVL1 activates (+) CCNA2 by mrna stability [Zhao 2008, PMID 18519672] [Gorospe 2003, PMID 12963828]
- Downstream: ELAVL1 activates (+) TP53 by translational regulation [Tong 2009, PMID 18680106] [Zhao 2008, PMID 18519672] [Gorospe 2003, PMID 12963828]
- Downstream: ELAVL1 activates (+) IL13 by mrna stability [Casolaro 2008, PMID 18279945]
- Downstream: ELAVL1 activates (+) DUSP1 by mrna stability [Kuwano 2008, PMID 18490444]
- Downstream: ELAVL1 activates (+) TRIB3 by mrna stability [Rzymski 2008, PMID 18408768]
- Downstream: ELAVL1 activates (+) ERBB2 by mrna stability [Scott 2008, PMID 18644987]
- Downstream: ELAVL1 activates (+) CXCL8 by mrna stability [Palanisamy 2008, PMID 18650551]
- Downstream: ELAVL1 activates (+) VEGFA by mrna stability [Sakuma 2008, PMID 18317686]
- Downstream: ELAVL1 activates (+) PTGS2 by mrna stability [Zhang 2008, PMID 18449856] [Doller 2008, PMID 18285462]
- Downstream: ELAVL1 inhibits (-) BRCA1 by translational regulation [Saunus 2008, PMID 19010922]
- Downstream: ELAVL1 inhibits (-) MYC by mrna stability [Kim 2009, PMID 19574298]
- Downstream: ELAVL1 activates (+) MDM2 by mrna stability [Ghosh 2009, PMID 19884656]
- Downstream: ELAVL1 activates (+) EIF4E by mrna stability [Topisirovic 2009, PMID 19114552]
- Downstream: ELAVL1 activates (+) CSF1R by mrna stability [Woo 2009, PMID 19151756]
- Downstream: ELAVL1 activates (+) the regulation of MYC by MIRLET7A1 by physical interaction, acting on MIRLET7A1 [Kim 2009, PMID 19574298]
- Downstream: ELAVL1 activates (+) SLC11A1 by mrna stability [Xu 2005, PMID 16135804]
- Interacts with: ELAVL1 (Y2H) [PMID 15231747]; ELAVL1 (Y2H) [PMID 15231747]; SF3A2 [PMID 17332742]; H2AX (IP) [PMID 20000738]; TOP1 (Y2H) [PMID 17145710]